IRF1: innate immunity interactions
Curated in InnateDB. Organism: Homo sapiens.

- B2M physically interacts with IRF1 (physical interaction; B2M dna). electrophoretic mobility supershift assay, T cell, T-lymphocyte cell line, PMID 12480693; electrophoretic mobility shift assay, monocyte, peripheral blood, PMID 12480693
- CCL5 interacts with IRF1 (physical association). electrophoretic mobility supershift assay, epithelial cell of lung, lung adenocarcinoma cell line, PMID 12388374; affinity chromatography technology, epithelial cell of lung, lung adenocarcinoma cell line, PMID 12388374
- CD38 interacts with IRF1 (transcriptional regulation; CD38 dna). chromatin immunoprecipitation assays, smooth muscle cell, tracheal smooth muscle, PMID 17947510
- CELSR3 interacts with IRF1 (physical association; CELSR3 dna). chromatin immunoprecipitation assays, epithelial cell, colorectal adenocarcinoma cell line, PMID 18655181; electrophoretic mobility supershift assay, epithelial cell, colorectal adenocarcinoma cell line, PMID 18655181
- CIITA interacts with IRF1 (physical association). electrophoretic mobility supershift assay, duodenal mucosa, PMID 12788988; chromatin immunoprecipitation assays, epithelial cell, epidermis, PMID 12052885; electrophoretic mobility supershift assay, B cell, plasmacytoma cell line, PMID 17300840; unspecified method, PMID 9916712; unspecified method, PMID 11675374; chromatin immunoprecipitation assays, epithelial cell, cervical cancer cell line, PMID 16195385; chromatin immunoprecipitation assays, epithelial cell, adrenocortical carcinoma cell, PMID 18500344
- CIITA interacts with IRF1 (physical association; CIITA dna). electrophoretic mobility supershift assay, duodenal mucosa, PMID 12788988; chromatin immunoprecipitation assays, epithelial cell, epidermis, PMID 12052885; electrophoretic mobility supershift assay, B cell, plasmacytoma cell line, PMID 17300840; unspecified method, PMID 9916712; unspecified method, PMID 11675374; chromatin immunoprecipitation assays, epithelial cell, cervical cancer cell line, PMID 16195385; chromatin immunoprecipitation assays, epithelial cell, adrenocortical carcinoma cell, PMID 18500344
- CIITA interacts with IRF1 (transcriptional regulation). electrophoretic mobility supershift assay, fibroblast, kidney, PMID 16982896; electrophoretic mobility supershift assay, lymphocyte, Burkitt lymphoma cell line, PMID 15950283; electrophoretic mobility supershift assay, PMID 10557076
- CIITA physically interacts with IRF1 (physical interaction; CIITA dna). electrophoretic mobility supershift assay, PMID 12493643; electrophoretic mobility supershift assay, follicle cell, follicular thyroid cancer cell line, PMID 11675374; electrophoretic mobility supershift assay, glial cell, glioma cell line, PMID 9916712
- COL1A2 interacts with IRF1 (physical association; COL1A2 dna). chromatin immunoprecipitation assays, fibroblast, lung fibroblast cell line, PMID 16091368; unspecified method, PMID 16091368
- CREBBP interacts with IRF1 (physical association). chromatin immunoprecipitation assays, epithelial cell, mammary gland, PMID 17016442
- CSNK2A1 interacts with IRF1 (physical association). chromatin immunoprecipitation assays, epithelial cell, cervical cancer cell line, PMID 15893730; cross-linking study, PMID 15893730
- CSNK2B interacts with IRF1 (physical association). chromatin immunoprecipitation assays, epithelial cell, cervical cancer cell line, PMID 15893730; cross-linking study, PMID 15893730
- CXCL10 interacts with IRF1 (physical association; CXCL10 dna). electrophoretic mobility supershift assay, bronchial epithelial cell line, PMID 18986693; electrophoretic mobility supershift assay, endothelial cell, umbilical vein endothelial cell line, PMID 17167270; affinity chromatography technology, epithelial cell of lung, lung adenocarcinoma cell line, PMID 16253303
- CXCL10 interacts with IRF1 (physical association; IRF1 dna, CXCL10 dna). electrophoretic mobility supershift assay, bronchial epithelial cell line, PMID 18986693; electrophoretic mobility supershift assay, endothelial cell, umbilical vein endothelial cell line, PMID 17167270; affinity chromatography technology, epithelial cell of lung, lung adenocarcinoma cell line, PMID 16253303
- CXCL11 interacts with IRF1 (physical association; CXCL11 dna). chromatin immunoprecipitation assays, lymphocyte, Burkitt lymphoma cell line, PMID 17202361
- Complex of 3 interactors (physical association). anti bait coimmunoprecipitation, epithelial cell, melanoma cell line, PMID 21245151
- Complex of 3 interactors (physical association). electrophoretic mobility supershift assay, epithelial cell of lung, lung adenocarcinoma cell line, PMID 11882993
- Complex of 3 interactors (physical association). electrophoretic mobility supershift assay, epithelial cell of lung, lung adenocarcinoma cell line, PMID 11882993; electrophoretic mobility supershift assay, monocyte, peripheral blood, PMID 10925286
- Complex of 3 interactors (physical association). electrophoretic mobility supershift assay, epithelial cell, cervical cancer cell line, PMID 11342638
- Complex of 3 interactors (physical association). electrophoretic mobility supershift assay, fibroblast, embryonic fibroblast cell line, PMID 11342638
- Complex of 3 interactors (physical association; CXCL10 dna). electrophoretic mobility supershift assay, fibrosarcoma cell line, PMID 9794404
- Complex of 3 interactors (physical association; IFNB1 dna). chromatin immunoprecipitation assays, epithelial cell, cervical cancer cell line, PMID 11090630
- Complex of 3 interactors (physical association; IRF1 dna, ISG15 dna). electrophoretic mobility supershift assay, monocyte, histiocytic lymphoma cell, PMID 8943426
- Complex of 3 interactors (physical association; IRF2 dna, IFNB1 dna). chromatin immunoprecipitation assays, epithelial cell, cervical cancer cell line, PMID 11090630
- Complex of 3 interactors (physical association; ISG15 dna). electrophoretic mobility supershift assay, bronchoalveolar lavage, PMID 12654826
- Complex of 3 interactors (physical association; PSMB9 dna). affinity chromatography technology, fibrosarcoma cell line, PMID 10921891
- Complex of 3 interactors (physical association; STAT1 as stimulator, IRF1 as stimulator; PSMB9 dna). pull down, PMID 10921891
- Complex of 3 interactors (physical association; TAP1 dna, PSMB9 dna). chromatin immunoprecipitation assays, bladder transitional cell carcinoma cell line, PMID 18694960; electrophoretic mobility supershift assay, epithelial cell, kidney tumor cell, PMID 11059775
- Complex of 3 interactors (physical association; TNFSF10 dna). electrophoretic mobility supershift assay, breast adenocarcinoma cell line, PMID 15241475
- Complex of 3 interactors (physical interaction; IL18BP dna). electrophoretic mobility supershift assay, liver cancer cell, PMID 12482935
- Complex of 3 interactors (transcriptional regulation). electrophoretic mobility supershift assay, PMID 10557076
- Complex of 3 interactors (transcriptional regulation; GBP1 dna). electrophoretic mobility supershift assay, PMID 10557076
- Complex of 4 interactors (physical association). coimmunoprecipitation, epithelial cell, embryonic kidney cell line, PMID 24464131
- Complex of 4 interactors (physical association). pull down, PMID 9593745
- Complex of 4 interactors (physical association; CYBB dna). electrophoretic mobility shift assay, monocyte, histiocytic lymphoma cell, PMID 9593745
- Complex of 6 interactors (physical association). anti tag coimmunoprecipitation, epithelial cell, embryonic kidney cell line, PMID 21903422
- Complex of 7 interactors (physical association). affinity chromatography technology, monocyte, peripheral blood mononuclear cell, PMID 21220691
- EP300 interacts with IRF1 (physical association; IRF1 dna). chromatin immunoprecipitation assays, fibrosarcoma cell line, PMID 12939262
- EP300 physically interacts with IRF1 (physical interaction). coimmunoprecipitation, epithelial cell, melanoma cell line, PMID 15509808
- ERAP2 interacts with IRF1 (transcriptional regulation; ERAP2 dna). electrophoretic mobility supershift assay, kidney cell line, PMID 15691326
- ERCC3 interacts with IRF1 (physical association). chromatin immunoprecipitation assays, epithelial cell, cervical cancer cell line, PMID 15893730; cross-linking study, PMID 15893730
- EVL interacts with IRF1 (transcriptional regulation; IRF1 dna, EVL dna). chromatin immunoprecipitation assays, promyelocytic leukemia cell line, PMID 19151778
- GATA3 interacts with IRF1 (physical association; IRF1 dna). chromatin immunoprecipitation assay, T-helper 1 cell, peripheral blood, PMID 23232398
- GLI3 interacts with IRF1 (physical association; GLI3 dna). chromatin immunoprecipitation assay, B cell, plasmacytoma cell line, PMID 20421211
- GTF2F1 physically interacts with IRF1 (physical interaction). chromatin immunoprecipitation assays, epithelial cell, cervical cancer cell line, PMID 15893730; cross-linking study, PMID 15893730
- IL12B interacts with IRF1 (transcriptional regulation; IL12B dna). chromatin immunoprecipitation assay, macrophage, PMID 24012417
- IL21R interacts with IRF1 (physical association; IL21R dna). chromatin immunoprecipitation assay, T cell, T-lymphocyte cell line, PMID 19617351
- IL27 interacts with IRF1 (transcriptional regulation; IL27 dna). electrophoretic mobility supershift assay, dendritic cell, PMID 17985330
- IL6 interacts with IRF1 (transcriptional regulation; IL6 dna). chromatin immunoprecipitation assay, macrophage, PMID 24012417
- IL7 interacts with IRF1 (transcriptional regulation; IL7 dna). electrophoretic mobility supershift assay, epithelial cell, colonic adenocarcinoma cell line, PMID 15226432; chromatin immunoprecipitation assays, epithelial cell, colorectal adenocarcinoma cell line, PMID 15226432
- IL8 interacts with IRF1 (physical association; IRF1 dna, IL8 dna). affinity chromatography technology, osteosarcoma cell line, PMID 18198374
- IL8 physically interacts with IRF1 (physical interaction; IL8 dna). electrophoretic mobility supershift assay, epithelial cell, gastric cancer cell line, PMID 15057743
- IRF1 interacts with AIM2 (physical association; AIM2 dna). chromatin immunoprecipitation assay, B cell, plasmacytoma cell line, PMID 20421211
- IRF1 interacts with BTN3A3 (physical association; BTN3A3 dna). chromatin immunoprecipitation assay, B cell, plasmacytoma cell line, PMID 20421211
- IRF1 interacts with CASP8 (transcriptional regulation). affinity chromatography technology, neuroblast, neuroblastoma cell line, PMID 17036321; chromatin immunoprecipitation assays, neuroblast, neuroblastoma cell line, PMID 17036321; electrophoretic mobility supershift assay, epithelial cell, breast adenocarcinoma cell line, PMID 14993214
- IRF1 interacts with CASP8 (transcriptional regulation; CASP8 dna). affinity chromatography technology, neuroblast, neuroblastoma cell line, PMID 17036321; chromatin immunoprecipitation assays, neuroblast, neuroblastoma cell line, PMID 17036321; electrophoretic mobility supershift assay, epithelial cell, breast adenocarcinoma cell line, PMID 14993214
- IRF1 interacts with CCL19 (transcriptional regulation; CCL19 dna). affinity chromatography technology, monocyte, peripheral blood mononuclear cell, PMID 17182562
- IRF1 interacts with CD200 (physical association; CD200 dna). chromatin immunoprecipitation assays, T cell, T-lymphocyte cell line, PMID 19386363
- IRF1 interacts with CD83 (physical association; IRF1 rna, CD83 dna). electrophoretic mobility supershift assay, dendritic cell, peripheral blood mononuclear cell, PMID 23339870
- IRF1 interacts with CEBPB (physical association). anti tag coimmunoprecipitation, hepatocyte, hepatoma cell line, PMID 12482935
- IRF1 interacts with CTSS (physical association; CTSS dna). electrophoretic mobility supershift assay, epithelial cell of lung, lung adenocarcinoma cell line, PMID 11970993; unspecified method, PMID 11970993
- IRF1 interacts with CXCR4 (physical association). chromatin immunoprecipitation assay, microglial cell, microglial cell line, PMID 21447649
- IRF1 interacts with CYBB (transcriptional regulation; CYBB dna). electrophoretic mobility supershift assay, epithelial cell, cervical cancer cell line, PMID 8798551
- IRF1 interacts with DDX58 (transcriptional regulation). electrophoretic mobility supershift assay, glioblast, glioblastoma cell line, PMID 17516545; chromatin immunoprecipitation assays, astrocyte, PMID 17516545; affinity chromatography technology, astrocyte, PMID 17516545
- IRF1 interacts with DST (transcriptional regulation; DST dna). electrophoretic mobility supershift assay, keratinocyte, epidermis, PMID 15560761
- IRF1 interacts with FOXP3 (transcriptional regulation). affinity chromatography technology, T cell, T-lymphocyte cell line, PMID 18641303
- IRF1 interacts with GBP1 (transcriptional regulation; GBP1 dna). electrophoretic mobility supershift assay, PMID 10557076
- IRF1 interacts with IFI6 (physical association; IFI6 dna). chromatin immunoprecipitation assays, epithelial cell, mammary gland, PMID 17016442; chromatin immunoprecipitation assays, epithelial cell, mammary gland, PMID 15467738
- IRF1 interacts with IFNA1 (physical association; IFNA1 dna). unspecified method, PMID 2475256; electrophoretic mobility supershift assay, dendritic cell, monocyte-derived dendritic cell, PMID 12077266; affinity chromatography technology, dendritic cell, monocyte-derived dendritic cell, PMID 12077266; affinity chromatography technology, epithelial cell, cervical cancer cell line, PMID 11473119
- IRF1 interacts with IFNA1 (physical association; IRF1 dna, IFNA1 dna). unspecified method, PMID 2475256; electrophoretic mobility supershift assay, dendritic cell, monocyte-derived dendritic cell, PMID 12077266; affinity chromatography technology, dendritic cell, monocyte-derived dendritic cell, PMID 12077266; affinity chromatography technology, epithelial cell, cervical cancer cell line, PMID 11473119
- IRF1 interacts with IFNA14 (physical association; IFNA14 dna). affinity chromatography technology, macrophage, peripheral blood mononuclear cell, PMID 15699120
- IRF1 interacts with IFNA2 (physical association; IFNA2 dna). affinity chromatography technology, epithelial cell, cervical cancer cell line, PMID 11473119
- IRF1 interacts with IFNB1 (physical association; IFNB1 dna). unspecified method, PMID 2501084; unspecified method, PMID 9660935; unspecified method, PMID 9446577; electrophoretic mobility supershift assay, dendritic cell, monocyte-derived dendritic cell, PMID 12077266; chromatin immunoprecipitation assays, epithelial cell, cervical cancer cell line, PMID 11090630
- IRF1 interacts with IFNB1 (physical association; IRF1 dna, IFNB1 dna). unspecified method, PMID 2501084; unspecified method, PMID 9660935; unspecified method, PMID 9446577; electrophoretic mobility supershift assay, dendritic cell, monocyte-derived dendritic cell, PMID 12077266; chromatin immunoprecipitation assays, epithelial cell, cervical cancer cell line, PMID 11090630
- IRF1 interacts with IFNG (physical association). chromatin immunoprecipitation assays, epithelial cell, amniotic cell line, PMID 16785527; affinity chromatography technology, epithelial cell, amniotic cell line, PMID 16785527; electrophoretic mobility supershift assay, epithelial cell, amniotic cell line, PMID 16785527
- IRF1 interacts with IFNGR1 (physical association). chromatin immunoprecipitation assays, epithelial cell, amniotic cell line, PMID 16785527; affinity chromatography technology, epithelial cell, amniotic cell line, PMID 16785527; electrophoretic mobility supershift assay, epithelial cell, amniotic cell line, PMID 16785527
- IRF1 interacts with IL12A (physical association; IL12A dna). affinity chromatography technology, monocyte, blood, PMID 19164128; chromatin immunoprecipitation assays, monocyte, blood, PMID 15489234; chromatin immunoprecipitation assays, dendritic cell, peripheral blood mononuclear cell, PMID 18316378; chromatin immunoprecipitation assays, monocyte, peripheral blood, PMID 14568984
- IRF1 interacts with IL18BP (physical association). unspecified method, PMID 12482935; electrophoretic mobility supershift assay, hepatocyte, hepatoma cell line, PMID 12482935
- IRF1 interacts with IL28B (physical association; IRF1 dna, IL28B dna). affinity chromatography technology, dendritic cell, monocyte-derived dendritic cell, PMID 17785777
- IRF1 interacts with IL29 (physical association; IRF1 dna, IL29 dna). affinity chromatography technology, dendritic cell, monocyte-derived dendritic cell, PMID 17785777
- IRF1 interacts with IL29 (transcriptional regulation; IL29 dna). pull down, epithelial cell, embryonic kidney cell line, PMID 21398614
- IRF1 interacts with IL2RA (physical association). electrophoretic mobility supershift assay, natural killer cell, lymphoma cell line, PMID 12244150
- IRF1 interacts with IL4 (transcriptional regulation; IL4 dna). electrophoretic mobility supershift assay, lymphocyte, T-lymphocyte, PMID 12479817; chromatin immunoprecipitation assays, T cell, T-lymphocyte cell line, PMID 12479817
- IRF1 interacts with IRF8 (physical association). electrophoretic mobility supershift assay, monocyte, histiocytic lymphoma cell, PMID 7768900; anti bait coimmunoprecipitation, monocyte, histiocytic lymphoma cell, PMID 10570299; affinity chromatography technology, PMID 7768900
- IRF1 interacts with IRF8 (physical association; IRF8 dna, IRF1 dna). electrophoretic mobility supershift assay, monocyte, histiocytic lymphoma cell, PMID 7768900; anti bait coimmunoprecipitation, monocyte, histiocytic lymphoma cell, PMID 10570299; affinity chromatography technology, PMID 7768900
- IRF1 interacts with ISG15 (physical association; ISG15 dna). unspecified method, PMID 2974800; unspecified method, PMID 9660935; unspecified method, PMID 2796995; unspecified method, PMID 17684041; electrophoretic mobility supershift assay, bronchoalveolar lavage, PMID 12654826
- IRF1 interacts with Irf8 (physical association). electrophoretic mobility shift assay, lymphocyte, PMID 8197182
- IRF1 interacts with KAT2A (physical association). pull down, PMID 10022868
- IRF1 interacts with KPNA2 (physical association). anti tag coimmunoprecipitation, fibroblast, kidney, PMID 17255955; anti bait coimmunoprecipitation, keratinocyte, epidermal cell, PMID 17255955
- IRF1 interacts with MYB (transcriptional regulation; MYB dna). electrophoretic mobility supershift assay, promyelocyte, promyelocytic leukemia cell line, PMID 10739671
- IRF1 interacts with NR3C1 (physical association; NR3C1 dna). electrophoretic mobility supershift assay, T cell, T-lymphocyte cell line, PMID 15576464; unspecified method, PMID 15576464; unspecified method, PMID 15044598
- IRF1 interacts with OGN (transcriptional regulation; OGN dna). electrophoretic mobility supershift assay, duct epithelial cell, breast carcinoma cell, PMID 12835654
- IRF1 interacts with PSMB8 (transcriptional regulation; PSMB8 dna). chromatin immunoprecipitation assays, epithelial cell, colorectal adenocarcinoma cell line, PMID 15907481
- IRF1 interacts with PSMB9 (physical association; PSMB9 dna). chromatin immunoprecipitation assays, T cell, T-lymphocyte cell line, PMID 16512786; affinity chromatography technology, T cell, T-lymphocyte cell line, PMID 16512786; unspecified method, PMID 8885869; unspecified method, PMID 9632673
- IRF1 interacts with RELA (physical association). affinity chromatography technology, epithelial cell of lung, lung adenocarcinoma cell line, PMID 15078941; electrophoretic mobility supershift assay, endothelial cell, umbilical vein endothelial cell line, PMID 12115600
- IRF1 interacts with SP110 (physical association; SP110 dna). chromatin immunoprecipitation assay, B cell, plasmacytoma cell line, PMID 20421211
- IRF1 interacts with STAT1 (physical association). affinity chromatography technology, neck squamous cell carcinoma cell line, PMID 17918184; chromatin immunoprecipitation assays, epithelial cell, mammary gland, PMID 17016442; electrophoretic mobility supershift assay, endothelial cell, umbilical vein endothelial cell line, PMID 12115600; electrophoretic mobility supershift assay, endothelial cell, umbilical vein endothelial cell line, PMID 11777927; unspecified method, PMID 9373245; unspecified method, PMID 9551929; unspecified method, PMID 9312047; electrophoretic mobility supershift assay, dendritic cell, monocyte-derived dendritic cell, PMID 12077266; electrophoretic mobility supershift assay, natural killer cell, lymphoma cell line, PMID 14581002; chromatin immunoprecipitation assays, fibroblast, foreskin fibroblast cell line, PMID 15194680; chromatin immunoprecipitation assays, epithelial cell, adrenocortical carcinoma cell, PMID 16195385; electrophoretic mobility supershift assay, bronchoalveolar lavage, PMID 12654826; electrophoretic mobility supershift assay, epithelial cell, connective tissue, PMID 11601909; electrophoretic mobility supershift assay, macrophage, peripheral blood, PMID 10725732; chromatin immunoprecipitation assays, epithelial cell, cervical cancer cell line, PMID 19136629; chromatin immunoprecipitation assays, keratinocyte, keratinocyte cell line, PMID 19482358; chromatin immunoprecipitation assays, epithelial cell, amniotic cell line, PMID 16785527; affinity chromatography technology, epithelial cell, amniotic cell line, PMID 16785527; electrophoretic mobility supershift assay, epithelial cell, amniotic cell line, PMID 16785527; electrophoretic mobility supershift assay, epithelial cell, bronchial epithelium, PMID 15107292; chromatin immunoprecipitation assay, T cell, PMID 21516110
- IRF1 interacts with STAT1 (physical association). anti bait coimmunoprecipitation, T cell, T-lymphocyte cell line, PMID 16512786; anti bait coimmunoprecipitation, fibrosarcoma cell line, PMID 10764778; affinity chromatography technology, PMID 16512786; affinity chromatography technology, PMID 10764778; anti bait coimmunoprecipitation, macrophage, PMID 24012417
- IRF1 interacts with STAT1 (physical association; IRF1 dna). affinity chromatography technology, neck squamous cell carcinoma cell line, PMID 17918184; chromatin immunoprecipitation assays, epithelial cell, mammary gland, PMID 17016442; electrophoretic mobility supershift assay, endothelial cell, umbilical vein endothelial cell line, PMID 12115600; electrophoretic mobility supershift assay, endothelial cell, umbilical vein endothelial cell line, PMID 11777927; unspecified method, PMID 9373245; unspecified method, PMID 9551929; unspecified method, PMID 9312047; electrophoretic mobility supershift assay, dendritic cell, monocyte-derived dendritic cell, PMID 12077266; electrophoretic mobility supershift assay, natural killer cell, lymphoma cell line, PMID 14581002; chromatin immunoprecipitation assays, fibroblast, foreskin fibroblast cell line, PMID 15194680; chromatin immunoprecipitation assays, epithelial cell, adrenocortical carcinoma cell, PMID 16195385; electrophoretic mobility supershift assay, bronchoalveolar lavage, PMID 12654826; electrophoretic mobility supershift assay, epithelial cell, connective tissue, PMID 11601909; electrophoretic mobility supershift assay, macrophage, peripheral blood, PMID 10725732; chromatin immunoprecipitation assays, epithelial cell, cervical cancer cell line, PMID 19136629; chromatin immunoprecipitation assays, keratinocyte, keratinocyte cell line, PMID 19482358; chromatin immunoprecipitation assays, epithelial cell, amniotic cell line, PMID 16785527; affinity chromatography technology, epithelial cell, amniotic cell line, PMID 16785527; electrophoretic mobility supershift assay, epithelial cell, amniotic cell line, PMID 16785527; electrophoretic mobility supershift assay, epithelial cell, bronchial epithelium, PMID 15107292; chromatin immunoprecipitation assay, T cell, PMID 21516110
- IRF1 interacts with STAT3 (physical association). affinity chromatography technology, neck squamous cell carcinoma cell line, PMID 17918184; unspecified method, PMID 9373245; chromatin immunoprecipitation assays, epithelial cell, adrenocortical carcinoma cell, PMID 17182572
- IRF1 interacts with STAT4 (physical association). unspecified method, PMID 9551929; electrophoretic mobility supershift assay, natural killer cell, peripheral blood mononuclear cell, PMID 10358173; chromatin immunoprecipitation assay, T cell, PMID 21516110
- IRF1 interacts with STAT4 (physical association; IRF1 dna). unspecified method, PMID 9551929; electrophoretic mobility supershift assay, natural killer cell, peripheral blood mononuclear cell, PMID 10358173; chromatin immunoprecipitation assay, T cell, PMID 21516110
- IRF1 interacts with STAT5A (physical association; IRF1 dna). unspecified method, PMID 9551929; chromatin immunoprecipitation assay, T cell, PMID 21516110
- IRF1 interacts with STAT5B (physical association; IRF1 dna). unspecified method, PMID 9551929; chromatin immunoprecipitation assay, T cell, PMID 21516110
- IRF1 interacts with Socs1 (physical association; Socs1 dna). electrophoretic mobility supershift assay, keratinocyte, keratinocyte cell line, PMID 19482358
- IRF1 interacts with Stat1 (physical association). unspecified method, PMID 9373245; unspecified method, PMID 9551929; unspecified method, PMID 7678055; electrophoretic mobility supershift assay, macrophage, ascites, PMID 10975815; electrophoretic mobility supershift assay, microglial cell, cerebral cortex, PMID 12754213
- IRF1 interacts with Stat1 (physical association; IRF1 dna). unspecified method, PMID 9373245; unspecified method, PMID 9551929; unspecified method, PMID 7678055; electrophoretic mobility supershift assay, macrophage, ascites, PMID 10975815; electrophoretic mobility supershift assay, microglial cell, cerebral cortex, PMID 12754213
- IRF1 interacts with TAP1 (physical association; TAP1 dna). electrophoretic mobility supershift assay, megakaryocytic leukemia cell line, PMID 15778351; electrophoretic mobility supershift assay, epithelial cell, cervical cancer cell line, PMID 8617938; chromatin immunoprecipitation assays, lymphocyte, myeloma cell line, PMID 16982896; unspecified method, PMID 8885869; unspecified method, PMID 9632673
- IRF1 interacts with TAP2 (physical association; TAP2 dna). chromatin immunoprecipitation assays, bladder transitional cell carcinoma cell line, PMID 18694960
- IRF1 interacts with TAPBP (physical association; TAPBP dna). chromatin immunoprecipitation assays, bladder transitional cell carcinoma cell line, PMID 18694960
- IRF1 interacts with TLR3 (physical association). electrophoretic mobility supershift assay, dendritic cell, monocyte-derived dendritic cell, PMID 12672806; unspecified method, PMID 12672806; affinity chromatography technology, epithelial cell, embryonic kidney cell line, PMID 21220691; chromatin immunoprecipitation assay, monocyte, peripheral blood mononuclear cell, PMID 21220691
- IRF1 interacts with TLR3 (physical association; TLR3 dna). electrophoretic mobility supershift assay, dendritic cell, monocyte-derived dendritic cell, PMID 12672806; unspecified method, PMID 12672806; affinity chromatography technology, epithelial cell, embryonic kidney cell line, PMID 21220691; chromatin immunoprecipitation assay, monocyte, peripheral blood mononuclear cell, PMID 21220691
- IRF1 interacts with TNFSF10 (physical association; TNFSF10 dna). chromatin immunoprecipitation assays, bladder transitional cell carcinoma cell line, PMID 17617740; chromatin immunoprecipitation assays, breast adenocarcinoma cell line, PMID 15241475
- IRF1 interacts with TNFSF10 (transcriptional regulation; TNFSF10 dna). chromatin immunoprecipitation assays, breast cancer cell line, PMID 15241475
- IRF1 interacts with TRAF3IP2 (physical association; TRAF3IP2 dna). electrophoretic mobility supershift assay, epithelial cell of lung, lung adenocarcinoma cell line, PMID 12759449; unspecified method, PMID 12759449
- IRF1 interacts with UPK2 (physical association; UPK2 dna). electrophoretic mobility supershift assay, urothelial cell, PMID 18688264
- IRF1 interacts with VCAM1 (physical association; VCAM1 dna). electrophoretic mobility supershift assay, endothelial cell, aorta endothelium, PMID 15265939; electrophoretic mobility supershift assay, endothelial cell, umbilical vein endothelial cell line, PMID 12115600; electrophoretic mobility supershift assay, endothelial cell, coronary artery, PMID 18490752; unspecified method, PMID 7537851; unspecified method, PMID 9625761; unspecified method, PMID 11156857
- IRF1 physically interacts with AR (physical interaction; IRF1 as Transcription factor). coimmunoprecipitation, epithelial cell, prostate cancer cell line, PMID 17011549
- IRF1 physically interacts with CEBPB (physical interaction). coimmunoprecipitation, liver cancer cell, PMID 12482935
- IRF1 physically interacts with CREBBP (physical interaction). gst pull down, PMID 9659924; pull down, PMID 9659924
- IRF1 physically interacts with CYBB (physical interaction; CYBB dna). electrophoretic mobility supershift assay, monocyte, histiocytic lymphoma cell, PMID 11781315; electrophoretic mobility shift assay, monocyte, histiocytic lymphoma cell, PMID 9593745
- IRF1 physically interacts with DR1 (physical interaction). chromatin immunoprecipitation assays, epithelial cell, cervical cancer cell line, PMID 15893730; cross-linking study, PMID 15893730
- IRF1 physically interacts with DRAP1 (physical interaction). chromatin immunoprecipitation assays, epithelial cell, cervical cancer cell line, PMID 15893730; cross-linking study, PMID 15893730
- IRF1 physically interacts with GTF2B (physical interaction). gst pull down, PMID 8887661; electrophoretic mobility shift assay, PMID 8887661
- IRF1 physically interacts with HLA-G (physical interaction; HLA-G dna). electrophoretic mobility supershift assay, epithelial cell, choriocarcinoma cell line, PMID 11087747
- IRF1 physically interacts with IFNB1 (physical interaction; IFNB1 as promoter; IFNB1 dna). chromatin immunoprecipitation assays, epithelial cell, cervical cancer cell line, PMID 15494505; electrophoretic mobility supershift assay, epithelial cell, cervical cancer cell line, PMID 1579446
- IRF1 physically interacts with IFNB1 (physical interaction; IFNB1 dna). chromatin immunoprecipitation assays, epithelial cell, cervical cancer cell line, PMID 15494505; electrophoretic mobility supershift assay, epithelial cell, cervical cancer cell line, PMID 1579446
- IRF1 physically interacts with IL18BP (physical interaction; IL18BP dna). electrophoretic mobility supershift assay, liver cancer cell, PMID 12482935
- IRF1 physically interacts with IRF8 (physical interaction). pull down, PMID 11483597; two hybrid, PMID 9742224
- IRF1 physically interacts with Irf8 (physical interaction). anti bait coimmunoprecipitation, PMID 8197182
- IRF1 physically interacts with KAT2A (physical interaction). affinity chromatography technology, PMID 10022868; pull down, PMID 10022868
- IRF1 physically interacts with MMP9 (physical interaction; MMP9 dna). electrophoretic mobility supershift assay, epithelial cell, Ewing's sarcoma cell, PMID 12105194
- IRF1 physically interacts with NCF2 (physical interaction; IRF1 as stimulator; NCF2 dna). electrophoretic mobility shift assay, monocyte, histiocytic lymphoma cell, PMID 10570299
- IRF1 physically interacts with OAS1 (physical interaction; OAS1 dna). electrophoretic mobility supershift assay, epithelial cell, cervical carcinoma cell, PMID 10319996
- IRF1 physically interacts with PSMB9 (physical interaction; PSMB9 dna). chromatin immunoprecipitation assays, fibrosarcoma cell line, PMID 10921891; electrophoretic mobility supershift assay, melanoma cell line, PMID 9632673
- IRF1 physically interacts with RELA (physical interaction). electrophoretic mobility supershift assay, epithelial cell, cervical carcinoma cell, PMID 10319996
- IRF1 physically interacts with Rela (physical interaction). coimmunoprecipitation, fibroblast, kidney cell line, PMID 11399519
- IRF1 physically interacts with SPI1 (physical interaction). anti bait coimmunoprecipitation, monocyte, histiocytic lymphoma cell, PMID 9593745; pull down, PMID 11483597; pull down, PMID 9593745
- IRF1 physically interacts with STAT1 (physical interaction). electrophoretic mobility supershift assay, epithelial cell of lung, alveolar cell type II, PMID 14578356; electrophoretic mobility supershift assay, epithelial cell, breast adenocarcinoma cell line, PMID 11909852; electrophoretic mobility supershift assay, mononuclear cell, peripheral blood mononuclear cell, PMID 18678606
- IRF1 physically interacts with STAT1 (physical interaction). electrophoretic mobility supershift assay, epithelial cell, breast adenocarcinoma cell line, PMID 11909852
- IRF1 physically interacts with STAT1 (physical interaction; IRF1 dna). electrophoretic mobility supershift assay, epithelial cell of lung, alveolar cell type II, PMID 14578356; electrophoretic mobility supershift assay, epithelial cell, breast adenocarcinoma cell line, PMID 11909852; electrophoretic mobility supershift assay, mononuclear cell, peripheral blood mononuclear cell, PMID 18678606
- IRF1 physically interacts with STAT3 (physical interaction). electrophoretic mobility supershift assay, epithelial cell of lung, alveolar cell type II, PMID 14578356
- IRF5 interacts with IRF1 (physical association; IRF1 dna). pull down, fibrosarcoma cell line, PMID 12600985
- IRF7 interacts with IRF1 (physical association; IRF1 dna, IRF7 dna). electrophoretic mobility supershift assay, dendritic cell, monocyte-derived dendritic cell, PMID 12077266
- IRF7 physically interacts with IRF1 (physical interaction; IRF7 dna). electrophoretic mobility supershift assay, epithelial cell, alveolar cell type II, PMID 14578356; affinity chromatography technology, epithelial cell, cervical cancer cell line, PMID 10924517; chromatin immunoprecipitation assays, epithelial cell, cervical cancer cell line, PMID 10924517
- ISG20 physically interacts with IRF1 (physical interaction; ISG20 as promoter). affinity chromatography technology, epithelial cell, cervical cancer cell line, PMID 15064705
- LMO2 interacts with IRF1 (physical association; LMO2 dna). chromatin immunoprecipitation assay, B cell, plasmacytoma cell line, PMID 20421211
- MED10 physically interacts with IRF1 (physical interaction). chromatin immunoprecipitation assays, epithelial cell, cervical cancer cell line, PMID 15893730
- MED23 interacts with IRF1 (physical association). chromatin immunoprecipitation assays, epithelial cell, cervical cancer cell line, PMID 15893730; cross-linking study, PMID 15893730
- MIR23A interacts with IRF1 (transcriptional regulation; MIR23A rna, IRF1 rna). enzymatic study, epithelial cell, cervical cancer cell line, PMID 25461762
- MYD88 physically interacts with IRF1 (physical interaction). fluorescent resonance energy transfer, kidney cell line, PMID 17018642; anti tag coimmunoprecipitation, kidney cell line, PMID 17018642
- MYH9 interacts with IRF1 (physical association; MYH9 dna). electrophoretic mobility supershift assay, myeloblast, promyelocytic leukemia cell line, PMID 15496418; unspecified method, PMID 15496418
- NFIX interacts with IRF1 (physical association; NFIX dna). chromatin immunoprecipitation assay, B cell, plasmacytoma cell line, PMID 20421211
- NFKB1 interacts with IRF1 (physical association). affinity chromatography technology, epithelial cell of lung, lung adenocarcinoma cell line, PMID 15078941; electrophoretic mobility supershift assay, dendritic cell, monocyte-derived dendritic cell, PMID 12077266
- NFKB1 interacts with IRF1 (physical association; IRF1 dna). affinity chromatography technology, epithelial cell of lung, lung adenocarcinoma cell line, PMID 15078941; electrophoretic mobility supershift assay, dendritic cell, monocyte-derived dendritic cell, PMID 12077266
- NFKB1 physically interacts with IRF1 (physical interaction). electrophoretic mobility supershift assay, epithelial cell, cervical carcinoma cell, PMID 10319996
- PSMB10 interacts with IRF1 (physical association; PSMB10 dna). chromatin immunoprecipitation assays, bladder transitional cell carcinoma cell line, PMID 18694960; unspecified method, PMID 10575004
- PSMB10 physically interacts with IRF1 (physical interaction; PSMB10 dna). electrophoretic mobility supershift assay, endothelial cell, endothelial cell line, PMID 10575004
- Phosphorylation of IRF1 by PTPN6 (dephosphorylation; PTPN6 as enzyme, IRF1 as enzyme target). in gel phosphatase assay, monocyte, histiocytic lymphoma cell, PMID 11483597
- Phosphorylation of IRF1 by IKBKE (phosphorylation reaction; IKBKE as enzyme, IRF1 as enzyme target). protein kinase assay, PMID 24396068
- RELA interacts with IRF1 (physical association). anti bait coimmunoprecipitation, T cell, T-lymphocyte cell line, PMID 18216101; anti bait coimmunoprecipitation, epithelial cell, embryonic kidney cell line, PMID 24396068
- SMARCA4 interacts with IRF1 (physical association). chromatin immunoprecipitation assays, epithelial cell, cervical cancer cell line, PMID 17182572
- SOCS1 interacts with IRF1 (physical association). chromatin immunoprecipitation assays, keratinocyte, keratinocyte cell line, PMID 19482358; electrophoretic mobility supershift assay, keratinocyte, keratinocyte cell line, PMID 19482358
- SOCS1 physically interacts with IRF1 (physical interaction; SOCS1 dna). chromatin immunoprecipitation assays, monocyte, peripheral blood, PMID 15545275
- STAT2 interacts with IRF1 (physical association; IRF1 dna). chromatin immunoprecipitation assays, fibrosarcoma cell line, PMID 15668228
- STAT6 interacts with IRF1 (physical association; STAT6 dna). chromatin immunoprecipitation assay, B cell, plasmacytoma cell line, PMID 20421211
- SUB1 interacts with IRF1 (physical association). chromatin immunoprecipitation assays, epithelial cell, cervical cancer cell line, PMID 15893730; cross-linking study, PMID 15893730
- TBP interacts with IRF1 (physical association). chromatin immunoprecipitation assays, epithelial cell, cervical cancer cell line, PMID 15893730; cross-linking study, PMID 15893730
- TBX21 interacts with IRF1 (physical association; IRF1 dna). chromatin immunoprecipitation assay, T-helper 1 cell, peripheral blood, PMID 23232398
- TNF interacts with IRF1 (transcriptional regulation; TNF dna). chromatin immunoprecipitation assay, macrophage, PMID 24012417
- TRIM44 interacts with IRF1 (physical association; TRIM44 dna). chromatin immunoprecipitation assay, B cell, plasmacytoma cell line, PMID 20421211
- YBX1 interacts with IRF1 (physical association). anti bait coimmunoprecipitation, epithelial cell, melanoma cell line, PMID 21245151; affinity chromatography technology, PMID 21245151